MNXR207176: reaction in the MetaNetX namespace

Reaction: 22 L-alanine + 39 L-leucine + 9 L-histidine + 12 L-asparagine + 15 L-proline + 18 L-lysine + 26 L-aspartate + 25 L-threonine + No description + 28 L-valine + 18 glycine + 14 L-glutamine + 175 ADP + 12 L-isoleucine + 6 L-cysteine + 8 L-methionine + 12 L-arginine + 15 L-glutamate + 7 L-tryptophan + 20 L-phenylalanine + 13 L-tyrosine + 175 phosphate = 175 ATP + Primed glycogenin (glycogenin-8[1,4-Glc]) + 175 H2O
Not balanced or not checked.

The same reaction in each source database:
- VMH r1403: 175 Water + 175 ATP + primed glycogenin (glycogenin-8[1,4-Glc]) => 175 ADP + 175 hydrogenphosphate + 15 L-glutamate + 26 L-aspartate + 22 L-alanine + 12 L-asparagine + 6 L-cysteine + 14 L-glutamine + 18 Glycine + 3ser_L + 25 L-threonine + 18 L-lysine + 12 L-arginine + 8 L-methionine + 9 L-histidine + 13 L-tyrosine + 12 L-isoleucine + 39 L-leucine + 7 L-tryptophan + 20 L-phenylalanine + 15 L-proline + 28 L-valine
